Reaction: Lauroyl-CoA + D-Sphingosine <-> Coenzyme A + N-Lauroyl-D-sphingosine (SABIO-RK)
MetaNetX Reaction: MNXR129934

Bos taurus: sphingosine N-acyltransferase (EC 2.3.1.24). Source: Partial purification and characterization of sphingosine N-acyltransferase (ceramide synthase) from bovine liver mitochondrion-rich fraction (PMID 9655376).
  - D-Sphingosine + Lauroyl-CoA => N-Lauroyl-D-sphingosine + Coenzyme A; tissue liver; rate law Michaelis-Menten; pH 7.4, 37 °C; concentration(Lauroyl-CoA) 1e-05 to 0.0008 M, Vmax/Km(Lauroyl-CoA) 8.167e-05 l g^-1 s^-1, concentration(D-Sphingosine) 0.0005 M, Vmax 2.917e-08 mol s^-1 g^-1, Km(Lauroyl-CoA) 0.000358 M